Curated chemical-gene interactions, Comparative Toxicogenomics Database (part 1 of 2)
Organism: Danio rerio

The compound results in decreased expression of mRNA:
- abat, abca1a, abca2, abca3b, abca4b, abcc10, abcd4, abcf2a, abcg2a, abhd3, abhd6a, abhd8b, abi2a, abi3bpb, ablim1a, ablim1b, abraa, acaa2, acana, acap2a, acbd6, acer1, ache, ackr5, aco2, acot17, acot9.2, acp6, acsl4a, acsl4b, acsl5, actn3b, actr2a, ada, ada2b, adam10b, adamts12, adamts2a, adamts9, adap2, adarb1a, adcy2b, adcy7, adcyap1b, adgrg11, adgrl2b.1, adgrl4, adh5, adhfe1, adipor1a, adisspa, adpgk, adss2, afg1la, afp4, aglb, agpat3, agps, ahcy, ahdc1, ahsa1a, ahsgb, ahsga, aip, ak7b, akap1a, akip1, akr1b1.1, alas2, aldh16a1, aldh3a2a, aldh4a1, alg10, alg6, alkbh5, alkbh7, alox12, alpi.1, alpk3a, amacr, amn, amn1, amotl2b, anapc4, and1, and2, angpt2a, angptl5, ankdd1a, ankrd10a, ankrd10b, ankrd13b, ankrd1b, ankrd22, ankrd31, ankrd40, ankrd67, ano2b, ano5b, anpepa, anpepb.1, anpepla, antxr1c, antxr2b, anxa1b, anxa5a, aoc2, ap1ar, ap1s2, apbb1, apmap, apoba, apobb.2, apobec2a, apoc2, apoea, appb, aqp12, aqp3a, aqp8a.1, ar, arcn1a, arf2b, arfgef1, arhgap1, arhgap10, arhgap29a, arhgap4b, arhgef2a, arhgef38, arhgef7b, arid3c, arl13b, arl14ep, arl3l1, arl6ip1, arnt2, arrb2a, arrdc1a, arv1, arxa, asap3, asb10, asb2a.1, asb6, ascl1b, asf1bb, asgr1a, asic4b, asl (PMID 39786591)
- asmtl, aspn, atat1, atf1, atg101, atg4da, atl3, atoh7, atp11a, atp1b2b, atp2b1b, atp2b3b, atp7b, atpaf1, atpsckmt, atrn, atrx, atxn7l3a, avl9, b3gat1a, b3gat1b, b3gnt7, b4galnt1a, b4galt7, babam2, bach2a, bag3, baiap2l2b, baiap3, bbip1, bbox1, bbs1, bcl2l13, bfsp2, bhlhe22, bicdl2, bicra, bicral, bif1.1, bin1b, bin2a, bmal2, bmp1a, bmp1b, bmp3, bmper, bmpr2a, bnip2, borcs5, borcs6, borcs7, brd1a, brf2, brwd1, btc, btg3, buc, bud31, bysl, bzw2, c1ql3a, c8a, ca10b, ca14, ca15c, ca9, cabp2a, cabp7a, cacna2d4a, cacna2d4b, cacnb2a, cacnb4a, cacng6a, cad, cadm4, calb2a, calcr, calcrlb, calhm6, calm3b, calr3a, calub, camk2g1, camk2n2b, camkk1a, camkmt, camlg, camsap1b, cand2, capn2b, capn5a, carm1, carnmt1, casp2, casp7, caspa, casq1b, cat, cav1, cavin2a, cavin4a, cavin4b, cax1, cbl, cbln1, cbx3a, cbx8b, cby1, cc2d1a, ccdc102a, ccdc120b, ccdc149b, ccdc34, ccdc71, ccdc97, ccl20b, ccl25b, ccl34b.1, ccl35.2, ccm2, ccn1, ccn2a, ccnc, ccnf, ccny, ccser2a, cct4, cct8, cd151, cd164, cd248a, cd44a, cd63, cd7al, cd99, cd9a, cdan1, cdc14ab, cdc20, cdc42ep3, cdc42se2, cdh15, cdh5, cdhr2, cdk11b, cdk12, cdk2ap2, cdk4, cdk5r2a, xtbd1 (PMID 39786591)
- cdnf, cdr2l, cds2, cdt1, cdv3, cdx4, ceacam1, cebpz, celf1, celf2, cemip2, cep19, cep43, cep55l, cfap126, cfap97, cfd, cfp, cgnl1, chchd4a, chd2, chd5, chd6, chd9, chico, chl1a, chm, chmp3, chmp4ba, chmp4c, chmp7, chrm2a, chrna7a, chrna9a, chrnb1, chtopb, chuk, cidec, cilp, cip2a, cita, cited1, ckmt1, clasp1a, clca1, clca5.2, cldn15b, cldn33b, cldn5b, cldnd1b, cldnk, clec14a, clec19a, clic5b, clip2, clk2b, clrn1, cltca, ift38, clybl, cnbpa, cndp2, cnep1r1, cngb3.2, cnih2, cnnm3, cnot6a, cnot8, cnpy2, cnrip1a, cntfr, cntnap2a, cog5, col11a1b, col12a1a, col12a1b, col14a1a, col18a1a, col22a1, col4a6, col5a3a, col8a2, colec12, colgalt1a, commd5, commd6, copz1, copz2, coq2, coq3, coro1ca, cox16, cox4i1, cox5ba, cox7c, cpa2, cpa6, cpe, cpeb4a, cplx2b, cpox, cpped1, cpsf1, cpt1ab, cpt2, crabp2a, cracd, crebbpb, creg1, cremb, crip1, crip2l, crip3, crmp1, crtap, crx, cryba1l1, cryba2a, cryba2b, crybgx, crygm1, crygm2a, crygm2d12, crygm2d2, crygm2d20, crygm2d7, crygm5, crygm7, csf1rb, csmd3a, csrnp1a, cst14b.2, cstf2, ctdspl3, ctnnd2b, ctslb.4, cubn, cul3b, cul4b, cwc27, cxcl12b, cxxc1a, cyb561a3b, cyp11c1, cyp17a1, cyp1d1, cyp21a2, cyp26b1, cyp26c1, cyp2ad2 (PMID 39786591)
- cyp2ad3, cyp2k31, cyp2r1, cyp4v2a, cyp7a1, cyth1b, cyth3a, cyth4a, cytip, daam1a, dab1b, dad1, dand5, dao.1, dao.2, dao.3, dap, dapk3, dazap2, dcbld1, dchs1a, dclk1a, dctn2, dda1, ddost, ddx10, ddx39aa, ddx39b, ddx61, dennd6b, depdc1, desma, dgcr2, dhh, dhrs9, dhx29, dhx36, dhx57, dicp3.1, dimt1l, dio3b, dipk1aa, dixdc1a, dkk2, dla, dlc, dlg2, dlx2a, dlx4a, dlx4b, dmbx2, dmc1, dmgdh, dnaaf11, dnaja1, dnajb11, dnajb6a, dnajb6b, dnajb9b, dnajc5ga, dock11, dok2l, dpagt1, dpf2l, dph2, dpm1, dpys, dpysl3, dpysl5a, draxina, draxinb, drc5, drd2a, dre-mir-132-1, dre-mir-212, dre-mir-221, dre-mir-365-2, dre-mir-9-1, drgx, drl, dsc2l, dstyk, dtx2, dtx3la, dtx4b, duox, duoxa, dus1l, dusp1, dusp19a, dusp2, dusp23b, dusp3a, dync1i1b, dyrk4, e4f1, eapp, ebf1a, ecd, ech1, echdc3, ecm2, ecrg4a, edn2, ednraa, eed, eef1akmt2, efemp2b, efna2a, efnb1, efnb2a, efnb2b, egr1, egr2b, ehbp1l1a, ehmt1a, eif1, eif3i, eif3l, eif4a1a, eif4a1b, eif4a2, eif4ba, eif4ebp2, eif4ebp3, eif4g3b, ek1, elf2a, eloca, elovl4a, elovl4b, elovl5, elp4, emid1, emilin1b, emp3b, en2a, en2b, enah, enam, enc3, endouc, eno3, enpep, ensab, entpd4, epas1a, epb41l4b, epb41l5, epc1b (PMID 39786591)
- epha4a, ephb3a, eps8l3b, epyc, erap1a, erf, ergic2, erich2, esco1, espl1, esr1, esr2a, etfa, etnppl, ets1, etv5b, eva1ba, exd3, exoc3l1, exoc5, exoc6b, extl3, eya1, eya3, ezh2, ezrb, f13a1b, f2, f2rl1.1, f7, f8a, fa2h, fabp2, fam193b, fam20b, fam20ca, fam3c, FAM49A, cyribb, fam76b, fam89b, fancf, farp1, farp2, fat1a, fat1b, fat2, fblim1, fbln2, fbp2, fbxl15, fbxl6, fbxo4, fbxw5, fdps, fermt1, fezf2, fgfbp2b, fgfr2, fgfrl1b, fhdc1, fhip2a, fign, fignl2, fkbp10a, fkbp14, fkbp5, fkbp8, fkbp9, fli1, flvcr2b, fmn2a, fmn2b, fmnl2a, fmodb, fnbp1a, fnbp4, fosl2, foxc1a, foxd1, foxd2, foxf2a, foxg1a, foxg1b, foxn3, foxn4, frmd4ba, frzb, fscn2b, fstl3, ftcdnl1, ftr13, ftr42, ftr65, ftr72, ftr82, ftr83, fubp1, fuca1.1, fus, fxr2, fxyd11, fzd2, fzd3b, fzd7b, fzd8a, g0s2, gab1, gabbr1b, gad1b, gadd45ab, gadd45ba, gak, gal, galnt12, galnt13, galnt18b, galnt8a.2, gatm, gbx2, gc, gcga, gch2, gck, gcna, gdf11, gdpgp1, gfap, gfm1, gfpt1, gfus.1, ggctb, ggh, ggt5a, ghrb, gig2e, gja10b, gja12.1, gja2, gja8b, gjc4a.1, gje1a, gldn, gli1, gli3, glrx2, gnat1, gnaz, gnb1b, gnb3a (PMID 39786591)
- gnb3b, gngt1, golm2, golt1a, gon4lb, gp1bb, gpc1b, gpd1c, gpm6aa, gpr143, gpr158b, gprin3b, gpx1a, gpx9, gramd1a, gramd1c, gramd2aa, grhl1, gria2b, gria4b, grin1b, grin3bb, grk1b, grm1a, grm8b, grna.2, grp, gsc, gsk3aa, gsna, gstk1, gstm.2, gtf2a1l, gtf2f2a, gtf3ab, guca1b, guca1c, guca1d, gucy2d, gucy2f, gulp1a, gvin1l2, gzm3.2, h1-0, hacd1, hacd2, hao1, hbae1.1, hbae1.3, hbl4, hcfc1a, hcrtr2, hdac3, hdac6, hdac9b, hddc3, he1.2, he1.3, heatr3, hells, hemgn, her12, her2, hes3, her4.2, her4.3, hes1, her8a, hes4, herc1, hgfa, hhatla, hhip, hic1, hic1l, hif1an, hikeshi, hinfp, hint1, hip1rb, hirip3, hivep2a, hk1, hmcn1, hmcn2, hmga2, hmgb1a, hmgb3a, hmgcs1, hmgn1a, hmx1, hnf1a, hnf1bb, hnrnpa0b, hnrnpa0l, hnrnpabb, hnrnpdl, hnrnpua, hnrnpul1, hnrpkl, hopx, hormad1, hoxa10b, hoxa13b, hoxa9b, hoxb10a, hoxb13a, hoxc13b, hoxc4a, hoxc6b, hoxd3a, hoxd9a, hp, hp1bp3, hpgd, hprt1l, hs3st3b1a, hscb, hsd11b2, hspa5, hspb9, htatsf1, htr2cl1, htra1a, huwe1, hyal4, hykk.1, hypk, iars2, icam3, idh3g, ier5, ifi44c2, ifit12, ifngr2, igf2b, igfbp2a, igfbp5b, igsf3l, ihha, ikzf1, ikzf2, il10ra, il13, il17a/f3, il1rl2, ildr2b, ilf2, ing2, inpp5ja (PMID 39786591)
- insm1a, ints7, ints8, ipcef1, ipo4, ipo7, iqgap1, iqgap2, irx3a, isl2a, isy1, itga2b, itga3b, itga6l, itgae.2, itgb1b.2, itih2, itih3a.1, itih3a.2, itih3b.2, itln3, itpr1a, itprid1, itsn2b, jac10, jac6, jac7, jagn1b, jam2a, jam3b, jph1a, jph1b, jund, kalrna, kalrnb, kat5b, kazald2, kcna1a, kcna6a, kcng4a, kcnh5a, kcnip1b, kcnj1a.1, kcnj1a.6, kcnj2a, kcnk1a, kcnk2b, kcnq2b, kcnq5a, kcp, kctd13, kctd17, kctd6b, kdelr3, kdm2aa, kdm6a, kif11, kif18a, kif26bb, kif7, kirrel1a, kirrel2, kiss1rb, kita, kitlga, klf11a, klf11b, klf12a, klf2a, klhl11, klhl13, klhl17, klhl38b, klhl8, kras, krt92, ktn1, l3mbtl1b, lamb1b, lamtor5, laptm4a, lbh, lbx1b, lbx2, lcmt1, lctla, ldb2a, ldb3a, lectin, leo1, lgals3a, lgals3bp.2, lgi1a, lgi2b, lhpp, lhx6a, lig1, lig4, lim2.1, lim2.3, limch1b, lin7c, lingo1a, lingo3a, lipca, lipeb, lix1l, llph, lmbr1l, lmf2b, lmo2, lmx1a, lnx2a, loxl1, lpar2b, lpar6a, lpcat3, lpin1a, lpp, lrata, lratb.1, lratb.2, lrrc4.1, lrrc41, lrrc75ba, lrrn1, lrrtm1, lsm6, luc7l, luc7l3, lurap1, ly6m2, ly6m5, lypc, lypd6, lypd6b, lyve1b, mab21l2, macc1, maf1b, mafba, mafbb, magoh, mal2, malb, map1ab, map1sa, map2k2b, map2k5, map3k7 (PMID 39786591)
- map4k2, map4l, map7d2b, mapkbp1, mapre1b, mapre3a, maptb, marcksb, marveld1, marveld2b, masp1, masp2, mast2, mast3a, matn1, maza, mbd1a, mblac1, mboat1, mbtps2, mcamb, mcm2, mcm3, mcm4, mcm5, mcm6, mcm9, mcoln3a, mcoln3b, mcrs1, mcur1, mdh2, mdm4, me2, me3, meaf6, med1, med29, med31, megf6a, megf8, meis1a, meox1, mespba, mest, met, metrn, mfap3l, mffa, mfn1b, mfsd2ab, mfsd2al1, mgarpa, mgat3a, mgat4b, mgst1.2, mhc1lla, mhc1zba, mhc2dab, mid1, mideasa, mier3b, miga2, mink1, mipa, mipb, mir101a, mir124-2, mir124-5, mir133b, mir15c, mir17a-1, mir181a-2, mir196c, mir199-3a, mir25, mir301b, mir301c, mir455b, mir459, mir729, mirlet7c-1, mirlet7d-2, mkrn1, mlpha, mlphb, mmp11a, mnat1, mnx1, mob1bb, mocos, mon1bb, morn5, mospd2, moxd1, moxd1l, mpc1, mpc2b, mpdu1a, mphosph6, mpl, mpp2b, mpp4a, mpped2a, mpx, mrasb, mrc1a, mrc2, mre11a, mrpl11, mrpl16, mrpl17, mrpl37, mrpl57, msgn1, msh2, msh3, msi1a, msl2b, msmo1, mtdha, mterf1, mterf3, mthfsd, mtmr1b, mtor, mttp, mtus1b, mtx3, muc13a, muc5.1, muc5.2, musk, mxd4, mxra8a, myadma, myb, mybl1, mybpha, mych, mycn, myh7bb, myo18aa, myo1b, myo1ca, myo3a, myo5aa, myod1, myog, myom1b (PMID 39786591)
- myoz1a, myoz1b, myt1a, naa15a, nampt1, nampt3.1, napab, napgb, nck2a, ncoa3, ndfip2, ndnfl, ndor1, ndrg2, ndrg3a, ndufaf1, ndufs6, necap1, nectin4a, nefmb, nek2, nek4, neto1l, neu1, neurod1, neurod2, neurod4, neurod6a, nexn, nfatc2ip, nfia, nfixb, ngfrb, nherf1a, nhlrc2, nhp2, niban2a, nid1a, nid2a, nifk, ninl, nipbla, nitr8, nkain2, nkiras1, nkx1-2b, nkx2.4a, nkx2.4b, nkx2.7, nkx3-2, nkx6-2, nlgn1, nme2a, nmnat1, nmnat2, nmrk2, nmt1b, nmt2, nob1, nocta, nol10, nol11, nol9, nomo, nos1, nosip, notch1a, notch2, npc2.1, nphp1, npm1a, npr1a, nptnb, nptx1l, npvf, npy, nr1d1, nr1h3, nr2c1, nr2f2, nr2f5, nr4a2b, nrn1a, nsd1b, nsfl1c, nt5dc2, ntd5, ntrk2a, ntrnl2, nuak1b, nucb2a, nucks1a, nudt14, nudt17, nup133, nup88, nusap1, nxnl2, oacyl, oaz1b, oaz2b, ociad1, ogfod2, olfcb1, olfcg4, olfcq1, olfcq16, olfcw1, olig3, ompb, opa1, opn1lw1, opn1mw1, opn1mw4, opn1sw2, opn5, or55a3, or42a4, or42c3, or60a1, or62c2, or64f1, or70a8, osbpl3b, osr1, ostc, otog, otud3, otud4, otx2b, otx5, oxr1b, oxsr1b, p3h1, p3h2, p3h3, pa2g4a, pa2g4b, paip1, paip2b, pak5, palm1a, pals2b, paox, papola, parietopsin, parp10, parp14rs4, parp4, parpbp (PMID 39786591)
- patz1, pax6a, pax6b, pax7b, pax9, pcbp4, pccb, pcdh17, pcdh1g9, pcgf1, pcid2, pclob, pcolce2b, pcp4a, pcsk5b, pcxb, pde12, pde4ca, pde6a, pde6c, pde6d, pde7a, pdha1a, pdik1l, pdk1, pdk3b, pdss2, pdxdc1, pdxka, pdzk1, pdzrn3a, pear1, pebp1, pecam1a, pecam1b, pecr, penkb, pepd, per1a, perm1b, pex10, pex19, pex26, pfdn1, pfdn4, pfkma, pfkmb, pfn2a, pfn2b, pgam2, pgam5, pgap3, pgpep1l, phax, phb1, phc2b, phf1, phf14, phf19, phf21ab, phf8, phkg1b, phpt1, phyh, phyhd1, phyhiplb, pias4a, pierce1, pigc, pigk, pign, pigrl4.2, pigt, pik3cg, pik3r3a, pimr128, pimr132, pimr201, pimr64, pip5k1aa, pitpnbl, pkd2, pkmb, pkn2a, pkp1b, pla2g10, pla2g12b, plac8l1, plcxd1.1, pld5, pld7, plekhg5a, plekhg7, plekhs1.1, plk2b, pln1, plod1a, plod2, plod3, plp1a, plp2b, plppr4a, plxnb2a.2, pmela, pmp22a, pnisr, pnp4b, pnpla3, pnpla6, pnpla7a, pnx, pof1b, poglut1, pola2, poldip2, pole2, pole3, polh, polr1b, polr1c, polr1e, polr3gla, pomca, pomgnt1, pomt1, ponzr1, postna, postnb, pou3f3b, pou4f4, ppfibp1b, ppie, ppifa, ppig, ppp1r11, ppp1r13bb, ppp1r13l, ppp1r14c, ppp1r18, ppp1r2, ppp1r3ca, ppp1r42, ppp1r8a, ppp1r9bb, ppp2r1ba, ppp2r2aa, ppp2r5a, ppp3r1b, ppp4r2b, ppp6c (PMID 39786591)
- ppt2a.1, praf2, prelid3a, prep, prf1.5, prf1.6, prima1, prkar2aa, prkcda, prlhr2b, prmt5, prmt7, proca, prom1a, proser1, prox1a, prpf40a, prph2la, prr15lb, prrx1a, prrx1b, prss35, prss60.1, prtgb, psd3l, psda, psma2b, psmd8, ptdss1a, ptgdsa, ptges, ptgs1, ptgs2b, pth2ra, ptmaa, ptpa, ptpdc1a, ptpn9a, ptpn9b, ptprb, ptprjb.2, ptprt, ptprz1a, pttg1ipb, purba, purbb, pus1, pvalb1, pvalb2, pvalb6, pwp2h, pxdc1b, pygma, qtrt2, r3hcc1l, r3hdm4, rab12, rab13, rab1ab, rab1ba, rab22a, rab30, rab33a, rab34b, rab3aa, rab5if, rab6bb, rab7a, rab8a, rac2, racgap1, rad21l1, rad9b, raf1a, rag1, rai14, ramp1, ramp2, rangap1b, rap1aa, rap1gds1, rarres3l, rasef2, rasgrf1, rasip1, rasl11a, rassf1, rassf7a, rb1, rbm14a, rbm19, rbm5, rbp4, rbp4l, rbp7b, rbpms2a, rcan1a, rcan3, rcn3, rcvrn2, rdh12, rdh20, rdh5, rdh8a, relb, rem1, ren, ret, retreg3, rev3l, rfesd, rflnb, rft1, rftn1a, rftn1b, rfx7a, rgcc, rgl3a, rgs2, rgs7a, rgs9a, rgs9b, rgs9bp, rh50, rhag, rhbdf1a, rhbg, rhov, ric8a, rimoc1, rims1b, rin2a, rlbp1b, rmi1, rmp64, rnaseh1, rnd1a, rnf11b, rnf13, rnf145a, rnf213a, rnf220b, rnpep, rnps1, rogdi, ror2, rorc, rpf2, rpgrb, rpl22l1 (PMID 39786591)
- rpl23, rpl23a, rpl36a, rpn1, rps16, rps20, rps24, rps6ka3b, rps9, rrm2b, rrp15, rsl24d1, rsph3, rtca, rtcb, rtn2b, rufy3, rundc3ab, rundc3b, runx3, rwdd4, rwdd2b, rx1, rxrga, ryr3, s100a11, s100t, s1pr2, sall3a, samd9l, samtor, sap30bp, sardh, sbno2b, scai, scamp5a, scamp5b, scaper, scara3, scarb1, scarb2a, sccpdha.1, sccpdha.2, sc:d189, scel, scin, scinlb, scn2b, scn4ab, scpp5, scrt2, sdf2l1, sdk1b, sdr16c5b, sdr39u1, sdsl, sec14l8, sec24d, sec31a, sec61a1a, sel1l, selenof, selenoi, selenop2, mien1, sema3d, sema4aa, sema4f, sema4gb, sema7a, septin2, septin3, septin4a, septin6, septin9b, seraf, serpina1, serpinf1, serpinf2b, serping1, sertad2b, setb, sf3b1, sfpq, sfrp1b, sfrp2, sftpbb, sfxn3, sgca, sgcd, sh2d3cb, sh3bgrl3, sh3bp5b, sh3bp5la, sh3d19, sh3gl1b, sh3glb1a, shc1, shld2, shox2, sigirr, sike1, sirt1, sirt4, six1b, six3b, six6b, skap2, slbp, slc12a10.1, slc12a3, slc13a1, slc16a1a, slc16a3b, slc16a5a, slc17a6b, slc18a2, slc18a3a, slc1a7a, slc22a15, slc22a7a, slc22a7b.3, slc24a1, slc24a4a, slc25a12, slc25a1b, slc25a25b, slc25a27, slc25a35, slc25a36a, slc26a11, slc27a2a, slc27a2b, slc27a4, slc29a4b, slc2a10, slc2a11a, slc2a2, slc2a3b, slc2a6, slc33a1, slc34a2a, slc35c1, slc35d1a, slc35d1b, slc35e1, slc35g2a, slc37a2, slc37a4a, slc37a4b (PMID 39786591)
- slc37a4bl, slc38a10, slc38a4, slc38a7, slc43a1b, slc43a2b, slc44a2, slc45a2, slc47a4, slc4a1a, slc4a5a, slc51a, slc5a1, slc5a7a, slc67a2, slc6a16a, slc6a22.1, slc6a22.2, slc6a5, slc7a10b, slc7a2, slc9a1b, slmapb, slu7, smad1, smad3b, smarca5, smc3, smc6, rexo2, smg7, smim14, smim18, smim7, smo, smpdl3b, smtlb, smurf1, smurf2, smyhc1, snap23.1, snapc5, snd1, sned1, snrnp27, snrnp70, snrpc, snx11, snx12, snx15, snx33, snx7, sort1a, sox10, sox19a, sox1a, sox1b, sp2, sp5l, sp7, spa17, sparta, spast, spcs2, spdya, spegb, sphk2, spi2, spire1a, spred1, spry2, spry4, spsb1, sptlc2b, sqlea, srcin1a, srd5a2a, srgap2, srm, srp68, srp9, srpra, srsf10b, ssbp4, ssr4, sst1.2, st14, st14a, st3gal3a, st3gal7, st6galnac3, st8sia3, stab1, stard3nl, stc1l, stil, stk10, stk33, stk38l, stmn2b, stom, strap, stx16, stx6, stxbp3, sumf2, susd1, susd4, sv2ca, svep1, svilc, sybu, syk, syne1a, synpo2la, synpo2lb, sypl2a, syt9b, taar12i, taar14a, taar16f, taar19p, taar19s, taar20c1, tacr1b, tada2a, tafazzin, tal1, tamalin, tango2, taok2a, taok3a, tarbp2, tasor2, tbc1d23, tbc1d5, tbccd1, tbce, tbl1x, tbl3, tbx3b, tbx5a, tcf12, tdrd6a, tecta, tectb, tek, tenm4, tex10, tex261 (PMID 39786591)
- tfap2a, tfap2b, tfip11, tfpi2, tfr1b, tgfb1b, tgfbi, tgfbr3, tgm1l1, tgm1l4, tgm2a, tgs1, tha1, thap12a, thap7, thbs4a, themis, tia1l, tiam2a, ticrr, timm21, tjp1b, tlcd1, tlcd5b, tlr5b, tlx3b, tm4sf21b, tm9sf3, tmco1, tmco6, tmed2, tmed8, tmed9, tmem102, tmem120ab, tmem121ab, tmem123, tmem129, tmem135, tmem154, tmem169a, tmem176l.3a, tmem176l.4, tmem178bb, tmem179ba, tmem218, tmem231, tmem237a, tmem242, tmem260, tmem266, tmem35a, tmem39a, tmem41ab, tmem41b, tmem45b, tmem47, tmem50a, tmem59l, tmem62, tmem63ba, tmem74b, tmem82, tmlhe, tmprss5, tmt1a.1, tmtc1, tmtc3, tmx3a, tnfaip2a, tnfaip8l3, tnfsf10l3, tnip1, tnmd, tnnc1a, tnni2a.3, tnni2b.1, tnnt2c, tnnt2d, tnnt3a, tomm6, tonsl, top1a, top2b, tor2a, tox4a, tp53rk, tpcn3, tph2, tpi1a, tpk2, tpma, tppp3, tpra1, traip, tram1, trappc11, trappc12, trappc6b, trappc6bl, trim101, trim13, trim23, trim25l, trim35-20, trim35-33, trim37, trim62.1, trim66, trmt10a, trmt10b, trmt2a, trmt61a, trmt61b, trpm4b.2, trpv6, trub1, tspan13a, tspan14, tspan18b, tspan3a, tspan3b, tspan4b, tspan5b, ttc22, ttf1.6, ttl, ttn.1, tub, tubb2b, tubd1, tubgcp2, tubgcp5, tulp1a, tusc2a, twist1a, txlna, txnipa, tyms, tyrp1a, u2af2a, uba3, ube2al, ube2d4, ube2g1a, ube2g1b, ube2l3b, ube2wb, ube2z, ublcp1 (PMID 39786591)
- ubox5, ubqln4, ubxn2a, uck2a, ufc1, ugcg, uggt1, ugp2a, ugt5b1, ugt5e1, uhmk1, unc119c, uqcrc1, urad, uros, usf1, ushbp1, usp12b, usp28, usp2b, usp3, usp32, usp4, usp46, usp7, utp20, utrn, vamp1a, vamp5, vax1, vcanb, ved, vegfab, ventx, vgf, vimr2, vip, vma12, vps13c, vps52, vps53, vps8, vrtn, vsig10l, vsig8a, vsir, vstm2b, vtna, wapla, wasb, wdr12, wdr18, dcaf10, wdr36, wdr47b, wdr48b, wdr62, wdr75, wdr83os, wls, wnt1, wnt2, wnt4, wnt7bb, wnt9b, wsb1, wscd2, xdh, xgb, xkr5b, xndc1n, xpo5, xpo7, yipf3, ypel1, yrk, ywhaba, ywhabb, yy1a, zbtb26, zbtb2a, zbtb48, zbtb8a, zc3h7ba, zc4h2, zdhhc15b, zdhhc24, zdhhc4, zeb1b, zfand5a, zfx, zfyve21, zfyve27, zic1, zic2b, chlsn, zmpste24, zmym4.1, znf1051, znf1078, znf1113, znf1136, znf1140, znf1144, znf1174, znf1175, znf148, znf207a, znf207b, znf292a, znf362b, znf395b, znf438, znf488, znf526, znf865, znfl1b, zyg11l (PMID 39786591)

The compound results in increased expression of mRNA:
- a1cf, aacs, aar2, abcb11b, abcc12, abhd10a, abhd14a, abhd2a, abhd2b, abhd4, abi2b, ablim3, acadvl, acbd5b, acot13, acot8, acp5a, acss2l, actn3a, actr3b, acy1, ada2a, adad2, adam22, adam23a, adarb1b, adcy3b, adcyap1a, adgra2, adgrb1b, adgrg4a, adgrg6, adgrl3.1, adh5l, admp, adora3a.2, adra1d, adra2b, adra2c, adss1, afdna, agbl4, agfg1b, agla, agmo, agr1, agxta, aicda, aifm4, aire, ak1, akap13b, akap8l, aldh18a1, aldh9a1a.2, aldob, alg12, alkal1, alkal2a, alox5b.1, amdhd1, amfrb, ampd3a, ampd3b, amy2a, amy2al2, ank1b, ank2b, ank3a, ankhb, ankrd13d, ankrd1a, ankrd2, ankrd50l, ankrd6a, anln2, anos1b, anp32a, antxr1d, anxa1c, anxa2b, anxa3b, anxa5b, ap1s3a, ap2m1b, ap3s2, apcs, aplp1, apoda.2, apodb, apooa, apoob, appa, aqp11, areg, arf2a, arfgap1, arhgap11a, arhgap17a, arhgap17b, arhgap22b, arhgap23b, arhgap42a, arhgap45a, arhgef12b, arhgef25b, arhgef4, arhgef40, arl13a, arl14, arl4ca, arl6ip4, arl8bb, armc1, armc9, arpc4l, arpc5b, arr3a, arrb2b, arsia, artnb, arxb, asap1b, asap2a, asb13a.1, asb13a.2, asb14a, asb16, asb5a, asic1c, asic2, asip1, aspg, asrgl1, asz1, atf7b, atg10, atoh8, atosb, atp13a2, atp1b4, atp2a1, atp2a1l, atp6v1c1a, atxn1l, auh, aup1, avil, azi2, b2m (PMID 39786591)
- b3galnt2, b3gnt3.3, b4galnt4b, bag2, baiap2a, baiap2b, baiap2l1a, bard1, barx1, batf3, baxa, bbc3, bcas3, bcat1, bcl11ba, bcl2l11, bcl3, bcl6aa, bcl6ab, bco2l, bean1, bicc1a, bicdl1, bik, bmf1, bmp2k, bmp8a, bmpr1bb, bnip3lb, boka, bpgm, bpnt1, bri3bp, brinp3a.2, btaf1, abtb3b, btbd17b, btd, btg4, btr31, bub3, bzw1b, c1galt1a, c1ql3b, c1ql4b, c1ql4l, c1qtnf1, c3a.1, c3a.3, c5, c6.1, c7b, c9, ca15a, ca6, cab39, cabp1a, cacna1ab, cacna1c, cacna2d1a, cacna2d2b, cacng2a, cacng5a, cacng5b, cacng8b, caiap, calb2b, calm1b, calm2a, calm3a, caly, camk4, camkvl, cap1, capgb, capn15, capn3a, caps2, carmil2, cart3, casp17, casp8, casp8ap2, casp9, cav3, cavin1b, cbarpb, cbln11, cbln2b, cbln4, cbln9, cbr1l, cbsa, cbx7a, ccbe1, cccdc110, ccdc120a, ccdc141, ccdc149a, ccdc169, ccdc28b, ccdc50a, ccdc61, ccdc85al, ccdc92, ccdc92bb, ccl19a.2, ccl20a.3, ccl34a.4, ccl38a.4, ccm2l, ccn2b, ccn4a, ccne1, ccni2, ccnjl, ccnp, ccnq, ccr10, ccr12b.1, cd40, cd44b, cd68, cd74a, cd8a, cdaa, cdc27, cdc42ep1a, cdc42ep1b, cdc42ep2, cdc42ep4a, cdc42ep4b, cdc73, cdca4, cdca7a, cdca8, cdcp1b, cdh13, cdh24a, cdh24b, cdh26.1, cdh28, cdk13, cdkl1, cdkn1a, cdkn2c, cdkn2d, cdr2a, celf3a, celf3b (PMID 39786591)
- cenpo, cenpt, cenpu, cep152, cep68, cep97, cerk, cerkl, cfap100, cfap92, cfb, cfh, cfhl1, cfhl4, cfl1l, cgref1, chchd4b, chga, chmp2ba, chpt1, chrm4b, chrna2a, chrna4b, chrnb1l, chrnd, chrng, chs2, chs3, chtopa, cica, cipca, citb, ckba, ckbb, ckmt2b, cks2, clasp2, clcn2b, cldn15a, cldn18, cldn23.2, cldn29, cldn7a, cldn7b, clec3a, clic1, clint1b, cln6a, cltcl1, clu, clvs2, clxn, cmbl, cmc2, cmklr2, cnbpb, cnpy3, cnr2, cnstb, cntf, cntnap1, cntnap5b, coa1, coasy, cog1, cog2, cog3, col15a1b, col17a1a, col1a1b, col23a1b, col5a3b, colgalt2a, comta, coq10a, coro1a, cox19, cox6b1, cp, cplx2a, cpne2, cpxm1b, cramp1, crb3b, crebrf, creg2, crema, crfb12, crfb2, crim1, crkl, crtac1a, cry3a, cryaa, cryaba, cry-dash, crygn2, csf1a, csf3b, csf3r, csk, csnk1db, csnk1e, cspg4ba, csrnp3, cstpp1, ctsc, ctsh, ctsl.1, ctss1, ctss2.1, ctss2.2, ctsz, cttnbp2, cttnbp2nla, cxl34c, cxxc4, cyp19a1b, cyp1a, cyp1b1, cyp1c1, cyp1c2, cyp26a1, cyp27c1, cyp2aa1, cyp2aa11, cyp2aa2, cyp2aa4, cyp2aa8, cyp2aa9, cyp2x10.2, cyp2x6, cyp3c2, cyp46a1.5, dab2, dab2ipb, dacha, dachb, dachc, daglb, dalrd3, dazap1, dazl, dbi, dbx2, dcaf11, dclre1c, dcun1d3, ddb2, ddx20 (PMID 39786591)

Compound: 3-(4-dimethylaminobenzylidene)-1,3-dihydroindol-2-one (MeSH C549541)
